EC 3.5.1.134: (indol-3-yl)acetyl-L-aspartate hydrolase (BRENDA)
KEGG pathways: Alanine, aspartate and glutamate metabolism

Protein in Pantoea agglomerans: iaaspH (O50173) [Chou 1998, Chou 2002, Chou 1996]
Natural substrates and products in Pantoea agglomerans: (indol-3-yl)acetyl-L-aspartate + H2O -> (indol-3-yl)acetate + L-aspartate [Chou 1998]
Substrates and products in Pantoea agglomerans: (indol-3-yl)acetyl-L-aspartate + H2O -> (indol-3-yl)acetate + L-aspartate [Chou 2002, Chou 1996]; enzyme shows weak hydrolytic activity toward L-Ala-L-Asp, L-Asp-L-Asp, L-Trp-L-Asp, and L-Tyr-L-Asp [Chou 2002]; enzyme is highly specific for (indol-3-yl)acetyl-L-aspartate. No substrates: indole-3-acetic acid, ammonium sulfate, urea, indoleacetamide [Chou 1996]; N-acetyl-L-aspartate + H2O -> acetate + L-aspartate [Chou 1996]
Metals and ions in Pantoea agglomerans: Mn2+ (1 mM, 40% increase in activity) [Chou 1996]
Inhibitors (-) in Pantoea agglomerans: aspartyl-L-aspartic acid [Chou 2002]; L-Asp-L-Ser-L-Asp-L-Pro-L-Arg [Chou 2002]; N-carbobenzyloxy-D-aspartic acid (competitive) [Chou 2002]; N-carbobenzyloxy-L-aspartic acid [Chou 2002]; Cu2+ (1 mM, 60% inhibition in presence of Mg2+) [Chou 1996]; dithiothreitol (1 mM, 80% inhibition in presence of Mg2+ and 50% inhibition in absence of divalent cations) [Chou 1996]; Triton X-100 (1%, 50% inhibition in absence of divalent cations) [Chou 1996]
Ki in Pantoea agglomerans: 1.22 mM for N-carbobenzyloxy-D-aspartic acid (30°C, pH not specified in the publication) [Chou 2002]
KM in Pantoea agglomerans: 13.5 mM for (indol-3-yl)acetyl-L-aspartate (pH 7.0, 30°C) [Chou 1996]
Expression in Pantoea agglomerans: up-regulated (expression is induced by growth on (indol-3-yl)acetyl-L-aspartate or N-acetyl-L-aspartate) [Chou 1996]
Subunits in Pantoea agglomerans: x * 45000, calculated from seqeunce [Chou 1998]; monomer (1 * 45000, SDS-PAGE) [Chou 1996]
Molecular weight in Pantoea agglomerans: 40000-55000 Da (gel filtration) [Chou 1996]
pH optimum in Pantoea agglomerans: 8-8.5 [Chou 1996]
Cloning in Pantoea agglomerans: expression in Escherichia coli [Chou 1998]
Purification in Pantoea agglomerans: recombinant protein [Chou 1998]; partial [Chou 1996]

Protein in Solanum lycopersicum: studied in [Chou 2002]
Inhibitors (-) in Solanum lycopersicum: N-carbobenzyloxy-D-aspartic acid (inhibitor does not affect the rate of seed germination at up to 1 mM, but the growth rate of seedlings is significantly reduced when the concentration in the medium is 0.5 mM and higher) [Chou 2002]

References:
[Chou 1998] Chou, J.C.; Mulbry, W.W.; Cohen, J.D. The gene for indole-3-acetyl-L-aspartic acid hydrolase from Enterobacter agglomerans molecular cloning, nucleotide sequence, and expression in Escherichia coli (1998), Mol. Gen. Genet., 259, 172-178 .
[Chou 2002] Chou, J.; Mulbry, W.; Cohen, J. N-carbobenzyloxy-D-aspartic acid as a competitive inhibitor of indole-3-acetyl-L-aspartic acid hydrolase of Enterobacter agglomerans (2002), Plant Growth Regul., 37, 241-248 .
[Chou 1996] Chou, J.; Kuleck, G.; Cohen, J.; Mulbry, W. Partial purification and characterization of an inducible indole-3-acetyl-L-aspartic acid hydrolase from Enterobacter agglomerans (1996), Plant Physiol., 112, 1281-1287 .